Organism: Bacillus subtilis 168
Source: DBTBS 4.1

Genes
Genes Synonyms Direction Genome position Function COG ID
xpt
- 2319440..2320024 COG0503F
pbuX ypaQ - 2318127..2319443 COG2233F

Operon evidence: Northern blotting (2.1 kb transcript)
Reference: Christiansen LC, et al. (1997)

Promoters

Binding factor Regulation Location Absolute position Binding seq.(cis-element) Experimental evidence
PurR Negative -97:-45 2320255..2320307 CTTGAAATACGAATGATATCTAAAAAAACAAAATTAAAGTTCGGGAATTTTTA Saxild HH, et al. (2001): HM RG DB
SigA Promoter -40:+5 2320206..2320250 CAGCCTATGCAAGAGATTAGAATCTTGATATAATTTATTACAATA Christiansen LC, et al. (1997): PE HM

Terminator

Terminator sequence Absolute position Position from stop codon Free energy [kcal/mol] Downstream of
TCTAACTCCGCCGCGGCGGAGTTTTTTTTGCATATA
     >>>>>>    <<<<<<
2318111..2318126
1..16
-11.0
pbuX

Regulated operon: xpt-pbuX
